Enteric glia cells
Organism: Homo sapiens
Source: PanglaoDB, cell type

Members (17):
- ALDH1A1, ALDH1A3, CXCL14, DHRS3, DKK3, FOXD3, GFAP, GFRA3, INTS6, L1CAM, LGI4, MPZ, NOS2, RGS16, S100B, SLC18A2, SOX10